Pathway figure: Combined network analysis of metabolites and lipids
Paper: Consequences of blunting the mevalonate pathway in cancer identified by a pluri-omics approach. Sophie Goulitquer, et al. Cell Death Dis. 2018 Jul;9(7):745. PMC6030166, F6
Text mining of the figure suggests these Homo sapiens genes: BCL2L11, MYC, PTGS2, SGMS2, LCAT, APOE, CES2, PYCR2, HLA-B, HLA-C, AIMP2, PSMA4, UBB, TTL, IMPA2, FOLH1, ACD, AIMP1, FARSB, PIK3CA, UBC, GFPT1, AARS2, MAT1A, PYCR1, ASNS, PPIA, PAICS, ATAD2, ABAT, CIC, ACLY, GAD1, NAGS, SLC2A1, GOT2, GCLM, TK1, SDHA, FAH, FAHD1, PPP1CB, HMOX1, GOT1, GCLC, SLC25A12

Caption: Combined network analysis of metabolites and lipids. Data from both the metabolomics and the lipidomics analyses were combined. Samples used were from (lovastatin + docetaxel)-treated cells for 36 h. The shapes and colors were as follows: ovals for metabolites and rectangles for lipids; from yellow to dark orange, more and more up-regulated, from light blue to dark blue, more and more down-regulated
